A biochemical reaction

[Equation]
(S)-Piperidine-2-carboxamide + H2O <=> L-Pipecolate + Ammonia

[Compounds]
  H2O (C00001, H2O)
  Ammonia (C00014, NH3)
  L-Pipecolate (C00408, C6H11NO2)
  (S)-Piperidine-2-carboxamide (C19809, C6H12N2O)

[Substrate-product pairs]
  L-Pipecolate / (S)-Piperidine-2-carboxamide (RC02596)

The reaction described above: (S)-piperidine-2-carboxamide amidohydrolase
KEGG reaction R09680

[Enzymes]
  L-proline amide hydrolase (EC 3.5.1.101)
